N-(4-methoxybenzyl)-N'-(5-nitro-1,3-thiazol-2-yl)urea
Rattus norvegicus, Comparative Toxicogenomics Database, MeSH C479831

N-(4-methoxybenzyl)-N'-(5-nitro-1,3-thiazol-2-yl)urea affects the localization of protein:
- Gria1, Gria2 (PMID 20534517)

N-(4-methoxybenzyl)-N'-(5-nitro-1,3-thiazol-2-yl)urea results in decreased activity of protein:
- Gsk3b (PMID 16202587)

Interactions in context:
- N-(4-methoxybenzyl)-N'-(5-nitro-1,3-thiazol-2-yl)urea inhibits the reaction [Colchicine results in increased activity of CASP3 protein] (PMID 20300959)

Effects on cell and tissue processes:
- [N-(4-methoxybenzyl)-N'-(5-nitro-1,3-thiazol-2-yl)urea results in decreased cellular response to gamma radiation] which affects apoptotic chromosome condensation, in Kidney (PMID 38894622)
- N-(4-methoxybenzyl)-N'-(5-nitro-1,3-thiazol-2-yl)urea inhibits the reaction [Colchicine results in increased apoptotic process], in PC12 Cells (PMID 20300959)
- N-(4-methoxybenzyl)-N'-(5-nitro-1,3-thiazol-2-yl)urea results in decreased cellular response to gamma radiation, in Serum (PMID 38894622)
- N-(4-methoxybenzyl)-N'-(5-nitro-1,3-thiazol-2-yl)urea results in decreased cellular response to gamma radiation, in Kidney (PMID 38894622)
- [N-(4-methoxybenzyl)-N'-(5-nitro-1,3-thiazol-2-yl)urea results in decreased cellular response to gamma radiation] which affects detection of oxidative stress, in Kidney (PMID 38894622)
- [[N-(4-methoxybenzyl)-N'-(5-nitro-1,3-thiazol-2-yl)urea results in decreased cellular response to gamma radiation] which affects detection of oxidative stress] which affects the abundance of Glutathione, in Kidney (PMID 38894622)
- [[N-(4-methoxybenzyl)-N'-(5-nitro-1,3-thiazol-2-yl)urea results in decreased cellular response to gamma radiation] which affects detection of oxidative stress] which affects the abundance of Nitrogen Oxides, in Kidney (PMID 38894622)
- [[N-(4-methoxybenzyl)-N'-(5-nitro-1,3-thiazol-2-yl)urea results in decreased cellular response to gamma radiation] which affects detection of oxidative stress] which affects the abundance of Thiobarbituric Acid Reactive Substances, in Kidney (PMID 38894622)
- [[N-(4-methoxybenzyl)-N'-(5-nitro-1,3-thiazol-2-yl)urea results in decreased cellular response to gamma radiation] which affects detection of oxidative stress] which affects the expression of NFE2L2 protein, in Kidney (PMID 38894622)
- [N-(4-methoxybenzyl)-N'-(5-nitro-1,3-thiazol-2-yl)urea results in decreased cellular response to gamma radiation] which affects lactate dehydrogenase activity, in Serum (PMID 38894622)
- [N-(4-methoxybenzyl)-N'-(5-nitro-1,3-thiazol-2-yl)urea results in decreased cellular response to gamma radiation] which affects necrotic cell death, in Kidney (PMID 38894622)
- [N-(4-methoxybenzyl)-N'-(5-nitro-1,3-thiazol-2-yl)urea results in decreased cellular response to gamma radiation] which affects the abundance of Creatinine, in Serum (PMID 38894622)
- [N-(4-methoxybenzyl)-N'-(5-nitro-1,3-thiazol-2-yl)urea results in decreased cellular response to gamma radiation] which affects the abundance of Uric Acid, in Serum (PMID 38894622)
- [N-(4-methoxybenzyl)-N'-(5-nitro-1,3-thiazol-2-yl)urea results in decreased cellular response to gamma radiation] which affects the cleavage of NOTCH1 protein, in Kidney (PMID 38894622)
- [N-(4-methoxybenzyl)-N'-(5-nitro-1,3-thiazol-2-yl)urea results in decreased cellular response to gamma radiation] which affects the phosphorylation of AKT1 protein, in Kidney (PMID 38894622)
- [N-(4-methoxybenzyl)-N'-(5-nitro-1,3-thiazol-2-yl)urea results in decreased cellular response to gamma radiation] which affects the phosphorylation of GSK3B protein, in Kidney (PMID 38894622)
